Schematic representation of xylose metabolic pathway in metabolically engineered S
Metabolic pathway engineering based on metabolomics confers acetic and formic acid tolerance to a recombinant xylose-fermenting strain of Saccharomyces cerevisiae. Tomohisa Hasunuma, et al. Microb Cell Fact. 2011;10:2-2. PMC3025834, Figure 1

Schematic representation of xylose metabolic pathway in metabolically engineered S. cerevisiae strains. Abbreviations: BPGA, 1,3-bisphosphoglycerate; DHAP, dihydroxyacetonephosphate; E4P, erythrose-4-phosphate; FBP, fructose-1,6-bisphosphate; F6P, fructose-6-phosphate; GAP, glyceraldehyde-3-phosphate; Glycerol3P, glycerol-3-phosphate; G6P, glucose-6-phosphate; PEP, phosphoenolpyruvate; 6PG, 6-phosphogluconate; 2PGA, 2-phosphoglycerate; 3PGA, 3-phosphoglycerate; R5P, ribose-5-phosphate; Ru5P, ribulose-5-phosphate; S7P, sedoheptulose-7-phosphate; X5P, xylulose-5-phosphate. Enzymes are indicated by their gene assignment symbols: GND, 6-phosphogluconate dehydrogenase; SOL, 6-phosphogluconolactonase; TAL, transaldolase; TDH, glyceraldehydes-3-phosphate dehydrogenase; TKL, transketolase; RPE, ribulose-5-phosphate 4-epimerase; RKI, ribose-5-phosphate isomerase; XI, xylose isomerase; XK, xylulokinase; XDH, xylitol dehydrogenase; XR, xylose reductase; ZWF, glucose-6-phosphate dehydrogenase.

Automatic matches of the figure's words to Homo sapiens gene names (unchecked): RPE, XDH, XK
